Reaction: 4-deoxy-beta-D-gluc-4-enuronosyl-(1,3)-N-acetyl--D-glucosamine 6-sulfate + H2O = 4-deoxy-L-threo-hex-4-enopyranuronate + N-acetyl-D-glucosamine 6-sulfate
Mass and charge balanced.
Compounds:
- 4-deoxy-beta-D-gluc-4-enuronosyl-(1,3)-N-acetyl--D-glucosamine 6-sulfate (MNXM148657; metacycM:CPD-17757), C14H19NO14S, charge -2, SMILES CC(=O)N[C@H]1C(O)O[C@H](COS(=O)(=O)[O-])[C@@H](O)[C@@H]1O[C@@H]1OC(C(=O)[O-])=C[C@H](O)[C@H]1O
- H2O (WATER; mnx:WATER), H2O, charge 0, SMILES [H]O[H]
- 4-deoxy-L-threo-hex-4-enopyranuronate (MNXM729034; chebi:195277), C6H7O6, charge -1, SMILES O=C([O-])C1=C[C@H](O)[C@@H](O)C(O)O1
- N-acetyl-D-glucosamine 6-sulfate (MNXM739001; chebi:84775), C8H14NO9S, charge -1, SMILES CC(=O)N[C@H]1C(O)O[C@H](COS(=O)(=O)[O-])[C@@H](O)[C@@H]1O

The same reaction in each source database:
- MetaCyc: 4-deoxy-beta-D-gluc-4-enuronosyl-(1,3)-N-acetyl--D-glucosamine 6-sulfate + H2O = 4-deoxy-L-threo-hex-4-enopyranuronate + N-acetyl-D-glucosamine 6-sulfate
- ModelSEED: H2O + 4-deoxy-beta-D-delta4-GlcAp-(1->3)-D-GlcNAc6S = 5-Dehydro-4-deoxy-D-glucuronate + N-Acetyl-D-glucosamine 6-sulfate

Names: unsaturated chondroitin disaccharide hydrolase
EC numbers: 3.2.1.180 (unsaturated chondroitin disaccharide hydrolase)
Source identifiers: MetaCyc RXN-16512, ModelSEED rxn45481
MetaNetX MNXR120150
